Safb (MGI:MGI:2146974)
GO-CAM causal activity model. Organism: Mus musculus.

Annotated activities:
- Safb acts causally upstream of or within hormone metabolic process [mutant phenotype: PMID 15798188]
- Safb acts causally upstream of or within regulation of growth [mutant phenotype: PMID 15798188]
- Safb acts causally upstream of or within estrogen receptor signaling pathway [mutant phenotype: PMID 15798188]
- Safb has protein binding; input Hesx1 [physical interaction: PMID 17931718]